Relations of Saccharomyces cerevisiae D-glyceraldehyde in KEGG, through Pathway Commons
These relations were computed from reaction records, so a cited paper may support only one of the underlying steps.

D-glyceraldehyde is produced from D-glyceric acid; glycerol.
D-glyceraldehyde is used to produce D-glyceric acid [PMID 23444097]; glycerol.